20S-hydroxycholecalciferol (cpd41750) in ModelSEED biochemistry

formula C27H44O2, charge 0; SMILES C=C1CC[C@H](O)C/C1=C/C=C1\CCC[C@]2(C)[C@@H](C(C)(O)CCCC(C)C)CC[C@@H]12; InChIKey IQEQEOBGZMEDBQ-LBRHRNEPSA-N

Synonyms: (20S)-hydroxycholecalciferol; (20S)OHD3; (3S,5Z,7E)-9,10-secocholesta-5,7,10-triene-3,20-diol

ChEBI 90983

Consumed in:
- O2 + 2 H+ + 2 Reduced adrenodoxin + 20S-hydroxycholecalciferol <=> H2O + 2 Oxidized adrenodoxin + 20S,24R-dihydroxycholecalciferol (rxn52764)
- O2 + 2 H+ + 2 Reduced adrenodoxin + 20S-hydroxycholecalciferol <=> H2O + 2 Oxidized adrenodoxin + 20S,24S-dihydroxycholecalciferol (rxn52765)
- O2 + 2 H+ + 2 Reduced adrenodoxin + 20S-hydroxycholecalciferol <=> H2O + 2 Oxidized adrenodoxin + 20S,25-dihydroxycholecalciferol (rxn52766)